Ortholog: high affinity cGMP-specific 3',5'-cyclic phosphodiesterase 9
KEGG ortholog K13761
Symbol: PDE9
EC: 3.1.4.35

## Reactions catalysed
- 3',5'-Cyclic GMP + H2O <=> GMP (R01234)

## Pathways
- Purine metabolism (map00230)
- Metabolic pathways (map01100)

## Functional classification
- Enzymes > 3. Hydrolases > 3.1  Acting on ester bonds > 3.1.4  Phosphoric-diester hydrolases > 3.1.4.35  3',5'-cyclic-GMP phosphodiesterase

## Genes in model organisms
- Homo sapiens (human): PDE9A
- Mus musculus (house mouse): Pde9a
- Drosophila melanogaster (fruit fly): Pde9
- Rattus norvegicus (rat): Pde9a
- Danio rerio (zebrafish): si:dkey-219c10.4, pde9ac, pde9ab, pde9aa

## Cross-references
- GO: 0047555

## References
- Omori K and Kotera J. Overview of PDEs and their regulation. Circ Res 100:309-27 (2007) doi:10.1161/01.RES.0000256354.95791.f1
- Fisher DA et al. Isolation and characterization of PDE9A, a novel human cGMP-specific phosphodiesterase. J Biol Chem 273:15559-64 (1998) PMID:9624146
